Possible Homo sapiens genes, matched automatically to the figure's text: TNFRSF1A, BAG4, NFKB1, TRAF2, TANK, AGFG1, RIPK1, DCAF1, RPAIN, SGSM3, CHUK, IKBKB, IKBKG, IKBKE, TBK1, TNF, TRADD

Caption: Potential therapeutic options for attenuating oxidative stress and inflammation in endometriosis. Elevated levels of TNF-a present in endometriosis activate the TNFR1-dependent signaling pathway which regulates the transcription of genes that prevent apoptosis and promote inflammation and cytokine production. Upregulation of this pathway leads to cell survival, proliferation, differentiation, and migration in endometriosis in comparison to controls. Oxidative stress resulting in elevated ROS increases the phosphorylation and degradation of IkB leading to nuclear translocation of NF-kB which activates gene expression. Curcumin and vitamin D supplementation may inhibit the phosphorylation of IkB preventing NF-kB nuclear translocation and expression of downstream targets. Omega-3 PUFAs and Vitamin C have the potential for reducing the activity of transcription factor NF-kB. Adapted from “Intracellular Layout—Nucleus and Endoplasmic Reticulum”, by Biorender.com (2022). Retrieved from https://app.biorender.com/biorender-templates (accessed on 18 July 2022).
Paper: Targeting Oxidative Stress Involved in Endometriosis and Its Pain. Lauren Clower, et al. Biomolecules. 2022 Aug;12(8):1055. PMC9405905, F4
Pathway figure: Targeting Oxidative Stress Involved in Endometriosis and Its Pain
